Possible Homo sapiens genes, matched automatically to the figure's text: FBP1, PKM, GPD2, DGAT2, ALDH1A1, BHMT, CS, MDH1, PLIN3, IDH1, PLIN2, APOC1, FH, IDH3A, APOOL

Caption: Left: CMA participates in the regulation of glycolysis by controlling levels of glycolytic enzymes and enzymes involved in the TCA cycle. Right: CMA modulates rates of lipid uptake and lipogenesis through the degradation of proteins involved in lipid binding and transport and enzymes of the triglyceride synthesis pathway. In addition, CMA determines rates of lipolysis through the selective removal of perilipins (PLIN), proteins that cover the surface of lipid droplets. Removal of perilipins is a pre-requisite to allow access to lipid droplets of cytosolic lipases and autophagy-related proteins (ATG) that initiate lipophagy.
Paper: Role of chaperone-mediated autophagy in metabolism. Inmaculada Tasset, et al. FEBS J. ;283(13):2403-2413. PMC4935551, Figure 2
Pathway figure: Role of chaperone-mediated autophagy in metabolism
